Causal activity model. Organism: Homo sapiens.

1. D-glucose transmembrane transporter activity, enabled by SLC2A3 [direct assay: PMID 26176916]
   D-glucopyranose (located in extracellular region) => D-glucopyranose (located in cytosol) [PMID 26176916]
   occurs in: plasma membrane [PMID 9477959]

Gene products: SLC2A3

Model: SLC2A3 glucose transporter activity. (Human)